Reaction: 4-maleylacetoacetate (MNXM1372022) + H(+) (MNXM1) = homogentisate (MNXM345) + O2 (MNXM735438)
Mass and charge balanced.

The same reaction in each source database:
- BiGG: H+ + 4 Maleylacetoacetate C8H6O6 = O2 O2 + Homogentisate C8H7O4
- KEGG: Homogentisate + Oxygen <=> 4-Maleylacetoacetate
- MetaCyc: dioxygen + homogentisate => H+ + 4-maleyl-acetoacetate
- Rhea: homogentisate + O2 = 4-maleylacetoacetate + H(+)
- SABIO-RK: O2 + Homogentisate = 4-Maleylacetoacetate
- ModelSEED: O2 + Homogentisate = H+ + 4-Maleylacetoacetate
- VMH: O2 + homogentisate => h + 4-maleylacetoacetate

Names: Homogentisateoxygen 1 2 oxidoreductase decyclizing; homogentisate:oxygen 1,2-oxidoreductase (decyclizing); Homogentisate:oxygen 1,2-oxidoreductase (decyclizing); Homogentisate 1,2-dioxygenase; R02519; homogentisate 1,2-dioxygenase; homogentisate dioxygenase; homogentisate oxidase; homogentisate oxygenase; homogentisic acid oxidase; homogentisic acid oxygenase; homogentisic oxygenase; homogentisicase; rxn389_v; rxn389_m
EC numbers: 1.13.11.5 (homogentisate 1,2-dioxygenase)
Source identifiers: BiGG HGNTOR, KEGG R02519, MetaCyc HOMOGENTISATE-12-DIOXYGENASE-RXN, Rhea 15449, SABIO-RK 2444, ModelSEED rxn01825, ModelSEED rxn32545, ModelSEED rxn32572, VMH HGNTOR
MetaNetX MNXR100628
